# mannose scavenger
Organism: Homo sapiens
Source: HPMR, functional category of intercellular communication
Parent category: receptor

Members (10):
CD248, DGCR2, IGF2R, LAYN, LY75, MRC1, MRC2, PLA2R1, SCARB1, THBD